USP10 (ubiquitin specific peptidase 10)
Signalling relations curated in SPIKE. Organism: Homo sapiens.

- Interacts with: ULK1 (IP) [PMID 20562859]